8-hydroxy-trans-neoxanthin (cpd35878) in ModelSEED biochemistry

formula C40H58O5, charge 0, mass 618.895; SMILES C/C(C=C=C1C(C)(C)C[C@H](O)C[C@@]1(C)O)=C\C=C\C(C)=C\C=C\C=C(C)\C=C\C=C(/C)C(O)C[C@@]12O[C@]1(C)C[C@@H](O)CC2(C)C; InChIKey NHHQDASYEZCPCF-MQLBMUGZSA-N

MetaCyc CPD-20696

Formed in:
- O2 + Donor-H2 + 7,8-dihydro-neoxanthin <=> H2O + Acceptor + 8-hydroxy-trans-neoxanthin (rxn43707)
Consumed in:
- O2 + Donor-H2 + 8-hydroxy-trans-neoxanthin <=> H2O + Acceptor + 8,8-dihydroxy-trans-neoxanthin (rxn46160)